Reaction: L-aspartate-4-semialdehyde hydro-lyase [adding pyruvate and cyclizing; (2S,4S)-4-hydroxy-2,3,4,5-tetrahydrodipicolinate-forming]
KEGG reaction R10147

[Equation]
L-Aspartate 4-semialdehyde + Pyruvate <=> (2S,4S)-4-Hydroxy-2,3,4,5-tetrahydrodipicolinate + H2O

[Compounds]
H2O (C00001, H2O)
Pyruvate (C00022, C3H4O3)
L-Aspartate 4-semialdehyde (C00441, C4H7NO3)
(2S,4S)-4-Hydroxy-2,3,4,5-tetrahydrodipicolinate (C20258, C7H9NO5)

[Substrate-product pairs]
L-Aspartate 4-semialdehyde / (2S,4S)-4-Hydroxy-2,3,4,5-tetrahydrodipicolinate (RC03062)
Pyruvate / (2S,4S)-4-Hydroxy-2,3,4,5-tetrahydrodipicolinate (RC03063)

[Pathways]
Monobactam biosynthesis (map00261)
Lysine biosynthesis (map00300)
Metabolic pathways (map01100)
Biosynthesis of secondary metabolites (map01110)
Microbial metabolism in diverse environments (map01120)
Biosynthesis of amino acids (map01230)

[Modules]
Lysine biosynthesis, succinyl-DAP pathway, aspartate => lysine (M00016)
Lysine biosynthesis, acetyl-DAP pathway, aspartate => lysine (M00525)
Lysine biosynthesis, DAP dehydrogenase pathway, aspartate => lysine (M00526)
Lysine biosynthesis, DAP aminotransferase pathway, aspartate => lysine (M00527)

[Enzymes]
4-hydroxy-tetrahydrodipicolinate synthase (EC 4.3.3.7)

[Orthologs]
4-hydroxy-tetrahydrodipicolinate synthase (dapA, K01714): Arabidopsis DHDPS2, DHDPS1; E. coli dapA

[Cross-references]
RHEA: 34174
